Text mining of the figure suggests these Homo sapiens genes: IFNG, IL6, IL1B, TNF, TLR3, CEBPB, STAT3, JUN, SP1, NFKB1, CEBPA

Caption: Upstream regulators predicted to drive the temporal lobe epilepsy response in leukocytes with an overlap p-value < 0.05. Blue cells indicate predicted inhibition of the pathway, orange shows predicted activation. The shades for colored cells represent z-scores values. Color of nodes indicates predicted activation (orange) or deactivation (blue). The NFKB complex is a key node in this network. Figure prepared using Ingenuity Pathway Analysis (IPA)
Paper: Leukocyte differential gene expression prognostic value for high versus low seizure frequency in temporal lobe epilepsy. Ryan Sprissler, et al. BMC Neurol. 2024;24:16. PMC10759702, F7
Pathway figure: Leukocyte differential gene expression prognostic value for high versus low seizure frequency in temporal lobe epilepsy
